Organism: Saccharomyces cerevisiae S288C
General function: regulation of transposition, RNA-mediated
Specific function: Implicated in the a- and alpha-factor response pathway. The beta and gamma chains of the putative yeast mating response pathway G protein play a positive role in initiation of the mating response. The beta and gamma chains are required for the GTPase activity, for replacement of GDP by GTP, and for G protein-effector interaction.

Pathways:
Stress-activated signalling pathways: pheromone stress test 1 (PW012843)

Gene Ontology:
Function: invasive growth in response to glucose limitation; regulation of transposition, RNA-mediated; plasma membrane; heterotrimeric G-protein complex; mating projection; signal transducer activity; chemotropism; heterotrimeric G-protein complex cycle; pheromone-dependent signal transduction involved in conjugation with cellular fusion

Protein: Guanine nucleotide-binding protein subunit beta (STE4, YOR212W, UniProt P18851)